SCFA and skeletal muscle substrate metabolism
Organism: Homo sapiens. WikiPathways WP4030.
Classified as: altered energy metabolic pathway; cell of skeletal muscle

The short-chain fatty acids (SCFA) acetate, propionate and butyrate can alter skeletal muscle metabolism both via direct and indirect mechanisms. Indirect mechanisms include the stimulation of glucagon like peptide 1 (GLP-1) and peptide YY (PYY) release via G-protein coupled receptor 41 (GPR41) and GPR43 signalling. Increased peripheral levels of these gut-derived satiety hormones induce the recruitment of microvasculature in skeletal muscle tissue and thereby contribute to improved insulin signalling. Furthermore SCFA induce a reduction in lipolysis in white adipose tissue (WAT), resulting in enhanced WAT lipid buffering capacity and decreased levels ectopic fat accumulation in skeletal muscle tissue. 

SCFA are also suggested to have direct effects on skeletal muscle metabolism, possibly via GPR41 and GPR43 signalling. SCFA  induce the activation of  adenosine monophosphate-activated protein kinase (AMPK), a key regulator in skeletal muscle cell metabolism. Activated AMPK induces several metabolic pathways including fatty acid oxidation and the synthesis of glycogen. Active AMPK also stimulates glucose uptake via translocation of glucose transporter type 4 (GLUT4) and decreases glycolysis. In addition to AMPK activation, SCFA might also induce peroxisome proliferator activated receptor delta (PPARD) expression, another process contributing to enhanced fat oxidation levels.

How the pathway is wired (the order is not curated; it follows the arrows of the diagram):
1. (Propionate, Acetate) leads to (Propionate, Acetate)
2. (Propionate, Acetate) is converted to [Lipolysis]
3. [Lipolysis] leads to Lipid storage [skeletal muscle cell] (dashed line)
4. Lipid storage [skeletal muscle cell] leads to [Insulin action] [skeletal muscle cell] (dashed line)
5. (Butyrate, Propionate) leads to (GPR41 (FFAR3), GPR43 (FFAR2)) (dashed line)
6. (GPR41 (FFAR3), GPR43 (FFAR2)) leads to PPARD [nucleus]
7. (GPR41 (FFAR3), GPR43 (FFAR2)) leads to [AMPK activation] [skeletal muscle cell]
8. PPARD [nucleus] leads to [FA oxidation] [mitochondria]
9. [FA oxidation] [mitochondria] leads to Lipid storage [skeletal muscle cell] (dashed line)
10. [AMPK activation] [skeletal muscle cell] leads to Mitochondria
11. [AMPK activation] [skeletal muscle cell] leads to [Glycogen synthesis] [skeletal muscle cell]
12. [AMPK activation] [skeletal muscle cell] leads to [Glycolysis] [skeletal muscle cell]
13. [AMPK activation] [skeletal muscle cell] leads to GLUT4 (SLC2A4) [skeletal muscle cell]
14. Short-chain fatty acid (SCFA) leads to (GPR41 (FFAR3), GPR43 (FFAR2))
15. (GPR41 (FFAR3), GPR43 (FFAR2)) leads to GLUT4 (SLC2A4) [skeletal muscle cell] (dashed line)
16. (GPR41 (FFAR3), GPR43 (FFAR2)) leads to (GLP-1 (GCG), PYY) (dashed line)
17. (GLP-1 (GCG), PYY) leads to [Insulin action] [skeletal muscle cell] (dashed line)

Also drawn, without a connecting line: Plasma fatty acids

Members (6): FFAR3, PPARD, SLC2A4, FFAR2, GCG, PYY

Compounds: Propionate (CHEBI:17272), Acetate (CHEBI:30089), Plasma fatty acids (CHEBI:35366), Short-chain fatty acid (SCFA) (CHEBI:26666), Butyrate (CHEBI:17968)

Linked pathways: Glycolysis; Glycogen synthesis; AMPK activation; FA oxidation; Insulin action; Lipolysis
Diagram labels: Nucleus; Gastrointestinal tract
References:
- Canfora EE et al. (2015) Short-chain fatty acids in control of body weight and insulin sensitivity Nat Rev Endocrinol.. PMID 26260141